Caption: A possible biosynthetic pathway for sangiangols A (1) and B (2).
Paper: Sangiangols A and B, Two New Dolabellanes from an Indonesian Marine Soft Coral, Anthelia sp. Novriyandi Hanif, et al. Molecules. 2020 Sep;25(17):3803. PMC7504155, F5
Pathway figure: Possible biosynthetic pathway for sangiangols A (1) and B (2)
